BCR Signaling Pathway and Small Molecule Inhibitors of BCR Signaling
Molecular Classification, Pathway Addiction, and Therapeutic Targeting in Diffuse Large B-cell Lymphoma. Soham Puvvada, et al. Cancer Genet. ;206(0):257-265. PMC4485451, F1

Schematic Representation of BCR Signaling Pathway and Small Molecule Inhibitors of BCR Signaling.

Text mining of the figure suggests these Homo sapiens genes: LYN, PLCG2, BTK, SYK, BLNK, MTOR, CD19
